Fos (Fos proto-oncogene, AP-1 transcription factor subunit)
Rattus norvegicus, PhosphoSitePlus regulatory sites

Protein type: DNA-binding; Motility/polarity/chemotaxis; Oncoprotein; Transcription factor
UniProt: P12841

Modified sites with a known effect (4):
- T325 phosphorylation: TELEPLCtPVVTCTP | function: activity, induced; molecular association, regulation | process: transcription, altered | other binding: DNA (induced) | PMID 17223854
- T331 phosphorylation: CTPVVTCtPSCTTYT | function: activity, induced; molecular association, regulation | process: transcription, altered | other binding: DNA (induced) | PMID 17223854
- S362 phosphorylation: AAAHRKGsSSNEPSS | function: protein stabilization; protein conformation; phosphorylation | process: cell cycle regulation; transcription, altered | PMID 12134156; 12629509; 17223854; 8622865
- S374 phosphorylation: PSSDSLSsPTLLAL_ | function: protein stabilization; protein conformation; phosphorylation | process: cell cycle regulation; transcription, altered | PMID 12134156; 12629509; 17223854; 8622865
